MNXR155850: Dimethyl sulfone transport via ABC system periplasm

Reaction: Dimethyl sulfone [side 1] + H(+) [side 1] + ADP [side 1] + phosphate [side 1] = Dimethyl sulfone [side 2] + ATP [side 1] + H2O [side 1]
Mass and charge balanced. Transport between compartments.
Compounds:
- Dimethyl sulfone (MNXM1092896; biggM:dmso2)
- H(+) (MNXM1; mnx:PROTON), H, charge 1, SMILES [H+]
- ADP (MNXM40333; chebi:456216), C10H12N5O10P2, charge -3, SMILES NC1=NC=NC2=C1N=CN2[C@@H]1O[C@H](COP(=O)([O-])OP(=O)([O-])[O-])[C@@H](O)[C@H]1O
- phosphate (MNXM9; chebi:43474), HO4P, charge -2, SMILES [H]OP(=O)([O-])[O-]
- ATP (MNXM3; chebi:30616), C10H12N5O13P3, charge -4, SMILES NC1=NC=NC2=C1N=CN2[C@@H]1O[C@H](COP(=O)([O-])OP(=O)([O-])OP(=O)([O-])[O-])[C@@H](O)[C@H]1O
- H2O (WATER; mnx:WATER), H2O, charge 0, SMILES [H]O[H]

The same reaction in each source database:
- BiGG DMSO2abcpp (Dimethyl sulfone transport via ABC system periplasm): ADP C10H12N5O10P2 [cytosol] + H+ [cytosol] + Phosphate [cytosol] + Dimethyl sulfone [cytosol] = ATP C10H12N5O13P3 [cytosol] + H2O H2O [cytosol] + Dimethyl sulfone [periplasm]
